# N-Octanoylanthranilate + H2O <=> Anthranilate + Octanoic acid
KEGG reaction R13728

Equation
N-Octanoylanthranilate + H2O <=> Anthranilate + Octanoic acid

Substrate-product pairs
  Anthranilate / N-Octanoylanthranilate (RC00416)

Pathways
  Phenazine biosynthesis (map00405)
  Metabolic pathways (map01100)
  Biosynthesis of secondary metabolites (map01110)

Modules
  PQS (Pseudomonas quinolone signal) degradation, HHQ => PQS => anthranilate (M01066)

Enzymes
  (EC 3.5.1.-)

Orthologs
  N-octanoylanthranilate hydrolase (aqdA, K29173)

Comment
  N-octanoylanthranilate hydrolase

References
  Birmes FS et al. Mycobacterium abscessus subsp. abscessus Is Capable of Degrading Pseudomonas  aeruginosa Quinolone Signals. Front Microbiol 8:339 (2017) PMID:28303132
